Relations of Homo sapiens UTP6 in Comparative Toxicogenomics Database, through Pathway Commons

UTP6 is affected by (-)-epigallocatechin 3-gallate [PMID 22079256]; 2-methylcholine [PMID 21179406]; Aflatoxin B2 alpha [PMID 30157460]; FR900359 [PMID 37730182]; N(alpha)-methyl-L-tryptophan [PMID 31054353]; Resveratrol [PMID 23557933]; aflatoxin B1 [PMID 27153756, 30157460]; all-trans-retinoic acid [PMID 33167477]; benzo[e]pyrene [PMID 30157460]; bisphenol A [PMID 26063408, 30816183, 31601247, 31629898, 33221593, 33670352]; cyclosporin A [PMID 25562108]; dicrotophos [PMID 28302478]; ethyl methanesulfonate [PMID 23649840]; fulvestrant [PMID 31601247]; hydrogen peroxide [PMID 20044591]; ivermectin [PMID 32959892]; methapyrilene [PMID 30157460]; methyl methanesulfonate [PMID 23649840]; nickel atom [PMID 23195993]; phenol red [PMID 31629898]; potassium chromate [PMID 22079256]; ribonucleotide.